Organism: multiple species (generic pathway)

Steps (the source gives no order; links and order are inferred where one step's product is used by another):

1. State transition
Reaction: NADPH + nicotine => nicotine-_DELTA_1 5-iminium ion + NADP+
Enzyme or catalyst: CYP2A6
Where:
  CYP2A6: family of Homo sapiens CYP2A6, CYP2A7, CYP2A13; Macaca mulatta CYP2A24, CYP2A29
Followed by: step 2

2. State transition
Reaction: nicotine-_DELTA_1 5-iminium ion + H2O + O2 => H2O2 + cotinine
Enzyme or catalyst: AOX1
Followed by: step 3, step 12, step 6, step 13, step 14, step 9

3. State transition
Reaction: NADPH + O2 + cotinine => N-hydroxymethyl-norcotinine + NADP+ + H2O
Enzyme or catalyst: CYP2A6
Followed by: step 4

4. State transition
Reaction: N-hydroxymethyl-norcotinine + NADPH + O2 => NADP+ + H2O + norcotinine
Enzyme or catalyst: CYP2A6
Followed by: step 5

5. Unknown transition
Reaction: norcotinine => 4-oxo-4-(3-pyridyl)-butanamide
Followed by: step 18, step 19

6. State transition
Reaction: NADPH + O2 + cotinine => NADP+ + H2O + 5'-hydroxycotinine
Enzyme or catalyst: CYP2A6
Followed by: step 7

7. State transition
Reaction: 5'-hydroxycotinine => 4-oxo-4-(3-pyridyl)-N-methylbutanamide
Followed by: step 8

8. Unknown transition
Reaction: 4-oxo-4-(3-pyridyl)-N-methylbutanamide => 4-oxo-4-(3-pyridyl)-butanoate

9. State transition
Reaction: NADPH + O2 + cotinine => trans-3'-hydroxycotinine + NADP+ + H2O
Enzyme or catalyst: CYP2A6
Followed by: step 10, step 11

10. State transition
Reaction: trans-3'-hydroxycotinine => trans-3'-hydroxycotinine N-glucuronide
Enzyme or catalyst: UGT1A4
Where:
  UGT1A4: family of Homo sapiens UGT1A5, UGT1A3, UGT1A4; Pan troglodytes LOC107973969

11. State transition
Reaction: trans-3'-hydroxycotinine + UDP-D-glucuronate => UDP + trans-3'-hydroxycotinine O-glucuronide
Enzyme or catalyst: UGT2B7
Where:
  UGT2B7: any of UGT2B7

12. State transition
Reaction: cotinine => cotinine methonium ion

13. State transition
Reaction: cotinine => cotinine N-oxide

14. State transition
Reaction: UDP-D-glucuronate + cotinine => cotinine-glucuronide + UDP
Enzyme or catalyst: UGT1A4

15. Unknown transition
Reaction: H2O + nicotine => nornicotine + formaldehyde
Followed by: step 16

16. Unknown transition
Reaction: nornicotine + H2O => norcotine
Followed by: step 17

17. Unknown transition
Reaction: norcotine => 4-oxo-4-(3-pyridyl)-butanamide
Followed by: step 18, step 19

18. Unknown transition
Reaction: 4-oxo-4-(3-pyridyl)-butanamide => 4-oxo-4-(3-pyridyl)-butanoate

19. Unknown transition
Reaction: 4-oxo-4-(3-pyridyl)-butanamide => 4-oxo-4-(3-pyridyl)-butanoate

20. Unknown transition
Reaction: 4-oxo-4-(3-pyridyl)-butanoate => 4-hydroxy-4-(3-pyridyl)-butanoate
Followed by: step 22, step 23

21. Unknown transition
Reaction: 4-oxo-4-(3-pyridyl)-butanoate => 4-hydroxy-4-(3-pyridyl)-butanoate
Followed by: step 22, step 23

22. Unknown transition
Reaction: 4-hydroxy-4-(3-pyridyl)-butanoate => 4-(3-pyridyl)-3-butanoate
Followed by: step 24, step 25

23. Unknown transition
Reaction: 4-hydroxy-4-(3-pyridyl)-butanoate => 4-(3-pyridyl)-3-butanoate
Followed by: step 24, step 25

24. Unknown transition
Reaction: 4-(3-pyridyl)-3-butanoate => 4-(3-pyridyl)-butanoate
Followed by: step 26, step 27

25. Unknown transition
Reaction: 4-(3-pyridyl)-3-butanoate => 4-(3-pyridyl)-butanoate
Followed by: step 26, step 27

26. Unknown transition
Reaction: 4-(3-pyridyl)-butanoate => 3-pyridylacetate

27. Unknown transition
Reaction: 4-(3-pyridyl)-butanoate => 3-pyridylacetate

28. State transition
Reaction: H2O + NADPH + nicotine => NADP+ + O2 + 2-hydroxynicotine
Enzyme or catalyst: CYP2A6
Followed by: step 29

29. Unknown transition
Reaction: 2-hydroxynicotine => 4-(methylamino)-1-(3-pyridyl)-1-butanone
Followed by: step 30

30. Unknown transition
Reaction: 4-(methylamino)-1-(3-pyridyl)-1-butanone => 4-oxo-4-(3-pyridyl)-butanoate

31. State transition
Reaction: nicotine + S-adenosyl-L-methionine => nicotine isomethonium ion + S-adenosyl-homocysteine
Enzyme or catalyst: INMT
Where:
  INMT: family of Homo sapiens INMT; Pan troglodytes INMT

32. State transition
Reaction: NADPH + O2 + nicotine => nicotine-1-N-oxide + NADP+ + H2O
Enzyme or catalyst: FMO3
Where:
  FMO3: family of Homo sapiens FMO3; Canis lupus familiaris FMO3; Macaca mulatta FMO3; Mus musculus Fmo3; Pan troglodytes FMO3; Rattus norvegicus Fmo3

33. State transition
Reaction: UDP-D-glucuronate + nicotine => UDP + nicotine-glucuronide
Enzyme or catalyst: UGT1A4

Participating genes (9): CYP2A13, CYP2A6, CYP2A7, FMO3, INMT, UGT1A3, UGT1A4, UGT1A5, UGT2B7

These steps make up the pathway: Nicotine_degradation
PANTHER Pathway P05914

Nicotine is the principal alkaloid in the leaves of commercially used tobacco (Nicotiana tabacum and N. rustica). Nicotine in tobacco leaves and in plant-derived preparations is mostly in the (S)-nicotine isomeric form. However, tobacco smoke contains up to 10% (R)-nicotine, probably due to racemization during combustion. Nicotine is the addictive compound in tobacco and is a commonly used psychoactive drug. It enters the body by systemic absorption through cigarette smoking, oral snuff, pipe tobacco, cigars and chewing tobacco use. It can also enter in purified form as a medication. Nicotine has complex physiological effects. In cigarette smoke nicotine is carried into the body on particulate matter. It is rapidly absorbed in the small airways and alveoli of the lung. In this neutral pH environment, it is un-ionized, soluble, and can be transferred across cell membranes and into the blood. It moves into the pulmonary venous circulation, to the left ventricle of the heart, and into the systemic arterial circulation. It travels to the brain within seconds where it binds to nicotinic cholinergic receptors and activates the dopaminergic reward system. Other forms of nicotine (such as nicotine gum, transdermal patch, inhaler, lozenges, and sublingual tablets) are usually buffered at alkaline pH and quickly traverse cell membranes, but most reach the blood and brain more slowly. They are less likely to cause addiction due to the delayed reward of nicotine effects. In humans, the primary site of nicotine metabolism is the liver. There is little evidence in the literature for any extrahepatic metabolism, despite the presence of isoforms of nicotine metabolizing enzymes in other tissues. Nicotine and its metabolites are excreted in urine, where they have been analyzed and quantitated. These data showed considerable interindividual variability in the amount of each metabolite produced. Cotinine is the primary metabolite of nicotine and is found in the urine of smokers. In studies of nicotine metabolism in smokers, it has been estimated that 70% of a nicotine dose is metabolized to cotinine. It reaches high levels in the blood and has a long half-life. The cotinine metabolite trans-3'-hydroxycotinine is the most abundant metabolite in urine. Glucuronide conjugation is a significant route of nicotine metabolism, with nicotine, cotinine and trans-3'-hydroxycotinine glucuronides accounting for up to 30% of total metabolites recovered in urine.
Website=http://biocyc.org/META/NEW-IMAGE?type